5,5'-bis(8-(phenylamino)-1-naphthalenesulfonate)
Mus musculus, Comparative Toxicogenomics Database, MeSH C035763

5,5'-bis(8-(phenylamino)-1-naphthalenesulfonate) binds to protein:
- Keap1 (PMID 15865434)

Interactions in context:
- 4,4'-dipyridyl disulfide inhibits the reaction [5,5'-bis(8-(phenylamino)-1-naphthalenesulfonate) binds to KEAP1 protein] (PMID 15865434)
